Equation: cytidine(48) in tRNA + S-adenosyl-L-methionine = 5-methylcytidine(48) in tRNA + S-adenosyl-L-homocysteine + H(+)
Left side:
- cytidine(48) in tRNA: GENERIC:10293; reactive part CMP residue (CHEBI:82748, position 48)
- S-adenosyl-L-methionine [S-adenosyl-L-methionine zwitterion]: CHEBI:59789; formula C15H23N6O5S, charge 1; SMILES C[S+](CC[C@H]([NH3+])C(=O)[O-])C[C@H]1O[C@@H](n2cnc3c(N)ncnc32)[C@H](O)[C@@H]1O
Right side:
- 5-methylcytidine(48) in tRNA: GENERIC:10297; reactive part 5-methylcytidine 5'-phosphate residue (CHEBI:74483, position 48)
- S-adenosyl-L-homocysteine [S-adenosyl-L-homocysteine zwitterion]: CHEBI:57856; formula C14H20N6O5S, charge 0; SMILES Nc1ncnc2c1ncn2[C@@H]1O[C@H](CSCC[C@H]([NH3+])C(=O)[O-])[C@@H](O)[C@H]1O
- H(+) [hydron]: CHEBI:15378; formula H, charge 1; SMILES [H+]
Reaction SMILES (left to right): *O[C@H]1[C@@H](O)[C@H](N2C=CC(N)=NC2=O)O[C@@H]1COP(*)(=O)[O-].C[S+](CC[C@H]([NH3+])C(=O)[O-])C[C@H]1O[C@@H](N2C=NC3=C2N=CN=C3N)[C@H](O)[C@@H]1O>>*O[C@H]1[C@@H](O)[C@H](N2C=C(C)C(N)=NC2=O)O[C@@H]1COP(*)(=O)[O-].NC1=NC=NC2=C1N=CN2[C@@H]1O[C@H](CSCC[C@H]([NH3+])C(=O)[O-])[C@@H](O)[C@H]1O.[H+]
Status: approved, chemically balanced.
Specific form of: a cytidine in tRNA + S-adenosyl-L-methionine = a 5-methylcytidine in tRNA + S-adenosyl-L-homocysteine + H(+) (RHEA:61468)
General form of 1 reaction(s):
- cytidine(48) in tRNA(Asp) + S-adenosyl-L-methionine = 5-methylcytidine(48) in tRNA(Asp) + S-adenosyl-L-homocysteine + H(+) (RHEA:51176)

Enzymes curated in Swiss-Prot (6 proteins, 6 organisms):
- Homo sapiens (Human): NSUN2 (Q08J23; physiological direction left-to-right; experimental; PMID:31276587)
- Mus musculus (Mouse): Nsun2 (Q1HFZ0; physiological direction left-to-right; experimental; PMID:22885326, PMID:23871666, PMID:31276587, PMID:31287866)
- Saccharomyces cerevisiae (strain ATCC 204508 / S288c) (Baker's yeast): NCL1 (P38205; experimental; PMID:10445884)
- Gallus gallus (Chicken): NSUN2 (Q5ZLV4; physiological direction left-to-right; by similarity)
- Xenopus laevis (African clawed frog): nsun2 (Q4V7N2; physiological direction left-to-right; by similarity)
- Xenopus tropicalis (Western clawed frog) (Silurana tropicalis): nsun2 (Q28E61; physiological direction left-to-right; by similarity)

Literature: PMID:9207014, PMID:23871666, PMID:3537724, PMID:10445884, PMID:17475914

Enzyme classification: EC 2.1.1.202, multisite-specific tRNA:(cytosine-C(5))-methyltransferase
Gene Ontology function: GO:0016428 tRNA (cytidine-N5)-methyltransferase activity
Cross-references: MetaCyc RXN-11858; KEGG R00595
Rhea entry RHEA:42948.
